MNXR200198: reaction in the MetaNetX namespace

Reaction: 2 5'-deoxyadenosine + an antiparallel glycerol trialkyl glycerol tetraether phospholipid + 2 L-methionine + Acceptor = 2 S-adenosyl-L-methionine + 2 a diether phospholipid + a reduced two electron carrier
Not balanced or not checked.
Compounds:
- 5'-deoxyadenosine (MNXM1103313; chebi:17319), C10H13N5O3, charge 0, SMILES C[C@H]1O[C@@H](N2C=NC3=C2N=CN=C3N)[C@H](O)[C@@H]1O
- an antiparallel glycerol trialkyl glycerol tetraether phospholipid (MNXM1562708; metacycM:Antiparallel-GTGTs), C6H10O12P2*6, charge -2, SMILES [*]OC[C@@H](COP(=O)([O-])O[*])O[*][*]OC[C@@H](COP(=O)([O-])O[*])O[*]
- L-methionine (MNXM738804; chebi:57844), C5H11NO2S, charge 0, SMILES CSCC[C@H]([NH3+])C(=O)[O-]
- Acceptor (MNXM8975; keggC:C00028)
- S-adenosyl-L-methionine (MNXM1363767; chebi:59789), C15H23N6O5S, charge 1, SMILES C[S+](CC[C@H]([NH3+])C(=O)[O-])C[C@H]1O[C@@H](N2C=NC3=C2N=CN=C3N)[C@H](O)[C@@H]1O
- a diether phospholipid (MNXM1562852; metacycM:Diether-Phospholipids), C3H5O6P*3, charge -1, SMILES [*]OC[C@@H](COP(=O)([O-])O[*])O[*]
- a reduced two electron carrier (MNXM36; metacycM:Donor-H2), H4*, charge 0, SMILES [H][*]([H])([H])[H]

The same reaction in each source database:
- MetaCyc RXN-23661: 2 a diether phospholipid + 2 S-adenosyl-L-methionine + a reduced two electron carrier => an antiparallel glycerol trialkyl glycerol tetraether phospholipid + 2 L-methionine + 2 5'-deoxyadenosine + 2 H+ + an oxidized electron carrier
